EPHX1 (epoxide hydrolase 1, microsomal (xenobiotic))
Signalling relations curated in SPIKE. Organism: Homo sapiens.

Upstream: FOXA2 regulates (effect not stated) EPHX1 by transcription regulation [Liang 2005, PMID 15465926]
Interacts with: CSTF2 (IP) [PMID 16713569]